One subsystem of Published model T_Maritima, a genome-scale metabolic model of Thermotoga maritima MSB8: 3 reactions and 3 genes.
The model file names no subsystems; reactions are grouped by the subsystem or pathway that their identifiers have in BiGG, VMH, KEGG or MetaCyc, so a group may be only a fragment of its pathway.

1. adenosylhomocysteinase
   S-Adenosyl-L-homocysteine + H2O <=> Adenosine + L-Homocysteine  (cytoplasm)
   Genes: TM_0172

2. 5-methyltetrahydropteroyltriglutamate-homocysteine S-methyltransferase
   5-Methyltetrahydropteroyltri-L-glutamate + L-Homocysteine => L-Methionine + Tetrahydropteroyltri-L-glutamate  (cytoplasm)
   Genes: TM_1286

3. S-adenosylhomocysteine nucleosidase reversible, EC 3.2.2.9
   S-Adenosyl-L-homocysteine + H2O <=> Adenine + S-Ribosyl-L-homocysteine  (cytoplasm)
   Genes: TM_1129

Subsystem: Methionine and cysteine metabolism